MAPRE1 (microtubule-associated protein, RP/EB family, member 1)
Signalling relations curated in SPIKE. Organism: Homo sapiens.

Interacts with: MCC (Y2H) [PMID 17145710]; CSH1 (Y2H) [PMID 17145710]; HLA-C (Y2H) [PMID 17145710]; CLIP1 [PMID 16455083]; TRAF6 (Y2H) [PMID 17145710]; APC (Y2H) [PMID 17145710]; TERF1 (Y2H) [PMID 11701125, 17145710]; EPB41 (Y2H) [PMID 17145710]; IKBKE (Y2H) [PMID 17145710]; HLA-B (Y2H) [PMID 17145710]; EIF1B (Y2H) [PMID 17145710]